Reaction: ATP + NH4(+) + Undecaprenyl-diphospho-N-acetylmuramoyl-(N-acetylglucosamine)-L-ala-D-glu-meso-2,6-diaminopimeloyl-D-ala-D-ala = ADP + undecaprenyldiphospho-N-acetyl-(N-acetyl-D-glucosaminyl)muramoyl-L-alanyl-D-glutaminyl-meso-2,6-diaminopimeloyl-D-alanyl-D-alanine + phosphate
Not balanced or not checked.
Compounds:
- ATP (MNXM3; chebi:30616), C10H12N5O13P3, charge -4, SMILES NC1=NC=NC2=C1N=CN2[C@@H]1O[C@H](COP(=O)([O-])OP(=O)([O-])OP(=O)([O-])[O-])[C@@H](O)[C@H]1O
- NH4(+) (MNXM729302; chebi:28938), H4N, charge 1, SMILES [H][N+]([H])([H])[H]
- Undecaprenyl-diphospho-N-acetylmuramoyl-(N-acetylglucosamine)-L-ala-D-glu-meso-2,6-diaminopimeloyl-D-ala-D-ala (MNXM739668; biggM:uaagmda), C95H152N8O28P2, charge -4, SMILES CC(=O)NC1C(OC2C(CO)OC(OP(=O)([O-])OP(=O)([O-])OCC=C(C)CCC=C(C)CCC=C(C)CCC=C(C)CCC=C(C)CCC=C(C)CCC=C(C)CCC=C(C)CCC=C(C)CCC=C(C)CCC=C(C)C)C(NC(C)=O)C2OC(C)C(=O)NC(C)C(=O)NC(CCC(=O)[O-])C(=O)NC(CCCC([NH3+])C(=O)[O-])C(=O)NC(C)C(=O)NC(C)C(=O)[O-])OC(CO)C(O)C1O
- ADP (MNXM40333; chebi:456216), C10H12N5O10P2, charge -3, SMILES NC1=NC=NC2=C1N=CN2[C@@H]1O[C@H](COP(=O)([O-])OP(=O)([O-])[O-])[C@@H](O)[C@H]1O
- undecaprenyldiphospho-N-acetyl-(N-acetyl-D-glucosaminyl)muramoyl-L-alanyl-D-glutaminyl-meso-2,6-diaminopimeloyl-D-alanyl-D-alanine (MNXM88508; chebi:27536)
- phosphate (MNXM9; chebi:43474), HO4P, charge -2, SMILES [H]OP(=O)([O-])[O-]

The same reaction in each source database:
- BiGG: ADP C10H12N5O10P2 + H+ + Phosphate + Undecaprenyl-diphospho-N-acetylmuramoyl-(N-acetylglucosamine)-L-alanyl-D-glutaminyl-meso-2,6-diaminopimeloyl-D-alanyl-D-alanine = ATP C10H12N5O13P3 + Ammonium + Undecaprenyl-diphospho-N-acetylmuramoyl-(N-acetylglucosamine)-L-ala-D-glu-meso-2,6-diaminopimeloyl-D-ala-D-ala

Names: glutamine synthetase
EC numbers: 6.3.1.2 (glutamine synthetase)
Source identifiers: BiGG GLNSP3
MetaNetX MNXR152178
